(gamma-CyD)2 C60
Homo sapiens, Comparative Toxicogenomics Database, MeSH C541824

(gamma-CyD)2 C60 results in increased expression of protein:
- CDKN1A (PMID 20045429)
